Regulon: Rv0474 regulon
Species: Mycobacterium tuberculosis H37Rv
Database: Abasy Atlas
Regulator gene: HTH-type transcriptional regulator

Activated targets (1):
- Rv0474, HTH-type transcriptional regulator: weak evidence

Targets with no stated sign (10):
- wag31, cell wall synthesis protein Wag31: weak evidence
- PE22, PE family protein PE22: weak evidence
- espA, ESX-1 secretion-associated protein EspA: weak evidence
- celA2a: weak evidence
- infA, translation initiation factor IF-1: weak evidence
- rpoB, DNA-directed RNA polymerase subunit beta: weak evidence
- Rv1870c, hypothetical protein: weak evidence
- lsr2, iron-regulated H-NS-like protein: weak evidence
- Rv1116, hypothetical protein: weak evidence
- hbhA, heparin binding hemagglutinin HbhA: weak evidence
